MNXR165755: reaction in the MetaNetX namespace

Reaction: AH2 (MNXM1105763) + (R)-2-hydroperoxy-(9Z,12Z,15Z)-octadecatrienoate (MNXM34266) = (R)-2-hydroxy-(9Z,12Z,15Z)-octadecatrienoate (MNXM34265) + A (MNXM35) + H2O (WATER)
Not balanced or not checked.
Compounds:
- AH2 (MNXM1105763; chebi:17499), H4*, charge 0, SMILES [H][*]([H])([H])[H]
- (R)-2-hydroperoxy-(9Z,12Z,15Z)-octadecatrienoate (MNXM34266; chebi:76161), C18H29O4, charge -1, SMILES CC/C=C\C/C=C\C/C=C\CCCCCC[C@@H](OO)C(=O)[O-]
- (R)-2-hydroxy-(9Z,12Z,15Z)-octadecatrienoate (MNXM34265; chebi:76150), C18H29O3, charge -1, SMILES CC/C=C\C/C=C\C/C=C\CCCCCC[C@@H](O)C(=O)[O-]
- A (MNXM35; chebi:13193), H4*, charge 0, SMILES [H][*]([H])([H])[H]
- H2O (WATER; mnx:WATER), H2O, charge 0, SMILES [H]O[H]

The same reaction in each source database:
- Rhea 15693: (R)-2-hydroperoxy-(9Z,12Z,15Z)-octadecatrienoate + AH2 = (R)-2-hydroxy-(9Z,12Z,15Z)-octadecatrienoate + A + H2O
